MRPL4: innate immunity interactions
Curated in InnateDB. Organism: Homo sapiens.

TRIM23 interacts with MRPL4 (physical association). two hybrid, PMID 25416956